Curated lipid reactions of one Mus musculus enzyme (SwissLipids):

- Ganglioside GD3 (d18:1) + CMP-N-acetyl-beta-neuraminate => Ganglioside GT3 (d18:1) + H+ + CMP(2-) [RHEA:41765]
- Ganglioside GT1b (d18:1) + CMP-N-acetyl-beta-neuraminate => H+ + CMP(2-) + Ganglioside GQ1b (d18:1) [RHEA:41773]
- CMP-N-acetyl-beta-neuraminate + Ganglioside GD1a (d18:1) => Ganglioside GT1a (d18:1) + CMP(2-) + H+ [RHEA:41769]

The entry described above is St8sia5 (Alpha-2,8-sialyltransferase 8E, P70126, 2), Mus musculus.